Carnitine biosynthesis in Gallus gallus (Chicken)

Class: Amine and polyamine biosynthesis

Member: Trimethyllysine dioxygenase, mitochondrial, gene TMLHE, UniProt Q5F4B3, EC 1.14.11.8
  N(6),N(6),N(6)-trimethyl-L-lysine + 2-oxoglutarate + O2 = (3S)-3-hydroxy-N(6),N(6),N(6)-trimethyl-L-lysine + succinate + CO2 [RHEA:14181]
  Cofactors: Fe(2+), L-ascorbate
  Location: Mitochondrion matrix
  Evidence for the pathway: by similarity
